Model Exported from COBRA Toolbox (BioModels MODEL2408040004): Starch and sucrose metabolism
Organism: an unnamed organism
6 reactions and 3 genes.

- H2O + Maltose <=> 2 Alpha-D-glucose in the cytoplasm. SUCR1 (EC 3.2.1.20), encoded by COBRAProtein100 [MELS_0381].
- SUCR + Uridine 5'-diphosphate => D-Fructose + UDP-D-glucose in the cytoplasm. SUCR7 (EC 2.4.1.13), no gene assigned.
- Adenosine 5'-triphosphate + alpha-D-Glucose 1-phosphate => Pyrophosphate + ADP-glucose in the cytoplasm. SUCR2 (EC 2.7.7.27), no gene assigned.
- ADP-glucose => Adenosine 5'-diphosphate + Glycogen in the cytoplasm. SUCR3 (EC 2.4.1.21), encoded by COBRAProtein103 [MELS_1971].
- Orthophosphate + Glycogen <=> alpha-D-Glucose 1-phosphate in the cytoplasm. SUCR5 (EC 2.4.1.1), encoded by COBRAProtein104 [MELS_1973].
- ADP-glucose => Adenosine 5'-diphosphate + Amylopectin in the cytoplasm. SUCR4 (EC 2.4.1.21), encoded by COBRAProtein103 [MELS_1971].

Genes: COBRAProtein100, COBRAProtein103, COBRAProtein104